(11Z)-octadecenoyl-coa (cpd30415) in ModelSEED biochemistry

Formed in:
- ATP + CoA + octadecenoate <=> PPi + AMP + (11Z)-octadecenoyl-coa (rxn34956)
Consumed in:
- 1,2-Diacyl-sn-glycerol (1-hexadecanoyl,2-(11Z)-octadecenoyl, 16:0/18:1(11Z)) + (11Z)-octadecenoyl-coa <=> CoA + Triacylglycerol (16:0/18:1(11Z)/18:1(11Z)) (rxn34801)
- 1,2-Diacyl-sn-glycerol (1-hexadecanoyl,2-(9Z)-octadecenoyl, 16:0/18:1(9Z)) + (11Z)-octadecenoyl-coa <=> CoA + Triacylglycerol (16:0/18:1(9Z)/18:1(11Z)) (rxn34807)
- 1,2-Diacyl-sn-glycerol (1-octadecanoyl,2-(9Z)-octadecenoyl, 18:0/18:1(9Z)) + (11Z)-octadecenoyl-coa <=> CoA + Triacylglycerol (18:0/18:1(9Z)/18:1(11Z)) (rxn34813)
- 1,2-Diacyl-sn-glycerol (1,2-di-(11Z)-octadecenoyl, 18:1(11Z)/18:1(11Z)) + (11Z)-octadecenoyl-coa <=> CoA + Triacylglycerol (18:1(11Z)/18:1(11Z)/18:1(11Z)) (rxn34819)
- 1,2-Diacyl-sn-glycerol (1-(11Z)-octadecenoyl,2-(9Z)-octadecenoyl, 18:1(11Z)/18:1(9Z)) + (11Z)-octadecenoyl-coa <=> CoA + Triacylglycerol (18:1(11Z)/18:1(9Z)/18:1(11Z)) (rxn34825)
- 1,2-Diacyl-sn-glycerol (1-(9Z)-octadecenoyl,2-(11Z)-octadecenoyl, 18:1(9Z)/18:1(11Z)) + (11Z)-octadecenoyl-coa <=> CoA + Triacylglycerol (18:1(9Z)/18:1(11Z)/18:1(11Z)) (rxn34831)
- 1,2-Diacyl-sn-glycerol (1,2-di-(9Z)-octadecenoyl, 18:1(9Z)/18:1(9Z)) + (11Z)-octadecenoyl-coa <=> CoA + Triacylglycerol (18:1(9Z)/18:1(9Z)/18:1(11Z)) (rxn34837)
- 1-hexadecanoyl-sn-glycerol 3-phosphate + (11Z)-octadecenoyl-coa <=> CoA + 1-hexadecanoyl,2-(11Z)-octadecenoyl-sn-glycerol 3-phosphate (rxn34856)
- 1-octadec-11-enoyl-sn-glycerol 3-phosphate + (11Z)-octadecenoyl-coa <=> CoA + 1-(11Z)-octadecenoyl,2-(11Z)-octadecenoyl-sn-glycerol 3-phosphate (rxn34860)
- 1-octadec-9-enoyl-sn-glycerol 3-phosphate + (11Z)-octadecenoyl-coa <=> CoA + 1-(9Z)-octadecenoyl,2-(11Z)-octadecenoyl-sn-glycerol 3-phosphate (rxn34863)
- Glycerol-3-phosphate + (11Z)-octadecenoyl-coa <=> CoA + 1-octadec-11-enoyl-sn-glycerol 3-phosphate (rxn34960)